Organism: Homo sapiens
Category: Metabolite Pathway / Metabolic

Description
Phosphatidylcholines (PC) are a class of phospholipids that incorporate a phosphocholine headgroup into a diacylglycerol backbone. They are the most abundant phospholipid in eukaryotic cell membranes and has both structural and signalling roles. In eukaryotes, there exist two phosphatidylcholine biosynthesis pathways: the Kennedy pathway and the methylation pathway. The Kennedy pathway begins with the direct phosphorylation of free choline into phosphocholine followed by conversion into CDP-choline and subsequently phosphatidylcholine. It is the major synthesis route in animals. The methylation pathway involves the 3 successive methylations of phosphatidylethanolamine to form phosphatidylcholine. The first reaction of the Kennedy pathway involves the cytosol-localized enzyme choline/ethanolamine kinase catalyzing the conversion of choline into phosphocholine. Second, choline-phosphate cytidylyltransferase, localized to the endoplasmic reticulum membrane, catalyzes the conversion of phosphocholine to CDP-choline. Last, choline/ethanolaminephosphotransferase catalyzes phosphatidylcholine biosynthesis from CDP-choline. It requires either magnesium or manganese ions as cofactors. A parallel Kennedy pathway forms phosphatidylethanolamine from ethanolamine - the only difference being a different enzyme, ethanolamine-phosphate cytidylyltransferase, catalyzing the second step. Phosphatidylethanolamine is also synthesized from phosphatidylserine in the mitochondrial membrane by phosphatidylserine decarboxylase. Phosphatidylethanolamine funnels into the methylation pathway in which phosphatidylethanolamine N-methyltransferase (PEMT) then catalyzes three sequential N-methylation steps to convert phosphatidylethanolamine to phosphatidylcholine. PEMT uses S-adenosyl-L-methionine as a methyl donor.

Proteins
Phosphatidylethanolamine N-methyltransferase (PEMT, Q9UBM1); Phosphatidylserine decarboxylase proenzyme (PISD, Q9UG56); Ethanolamine-phosphate cytidylyltransferase (PCYT2, Q99447); Choline/ethanolaminephosphotransferase 1 (CEPT1, Q9Y6K0); Choline kinase alpha (CHKA, P35790); Choline-phosphate cytidylyltransferase A (PCYT1A, P49585)

Metabolites
Adenosine diphosphate; Adenosine triphosphate; CDP-Choline; CDP-Ethanolamine; Carbon dioxide; Choline; Cytidine monophosphate; Cytidine triphosphate; DG(13D5/9D3/0:0); Ethanolamine; Hydrogen Ion; O-Phosphoethanolamine; PC(13D5/9D3); PE(13D5/9D3); PE-NMe(13D5/9D3); PE-NMe2(13D5/9D3); PS(13D5/9D3); Phosphorylcholine; Pyrophosphate; S-Adenosylhomocysteine; S-Adenosylmethionine

Reactions
1. PS(13D5/9D3) => PE(13D5/9D3) + Carbon dioxide; catalysed by Phosphatidylserine decarboxylase proenzyme (PISD)
2. PE(13D5/9D3) + S-Adenosylmethionine => S-Adenosylhomocysteine + PE-NMe(13D5/9D3); catalysed by Phosphatidylethanolamine N-methyltransferase (PEMT)
3. PE-NMe(13D5/9D3) + S-Adenosylmethionine => S-Adenosylhomocysteine + PE-NMe2(13D5/9D3); catalysed by Phosphatidylethanolamine N-methyltransferase (PEMT); EC 2.1.1.71
4. PE-NMe2(13D5/9D3) + S-Adenosylmethionine => PC(13D5/9D3) + S-Adenosylhomocysteine; catalysed by Phosphatidylethanolamine N-methyltransferase (PEMT); EC 2.1.1.71
5. Ethanolamine + Adenosine triphosphate => Adenosine diphosphate + Hydrogen Ion + O-Phosphoethanolamine; catalysed by Choline kinase alpha (CHKA); EC 2.7.1.82
6. Cytidine triphosphate + O-Phosphoethanolamine => CDP-Ethanolamine + Pyrophosphate; catalysed by Ethanolamine-phosphate cytidylyltransferase (PCYT2); EC 2.7.7.14
7. CDP-Ethanolamine + DG(13D5/9D3/0:0) => Cytidine monophosphate + PE(13D5/9D3); catalysed by Choline/ethanolaminephosphotransferase 1 (CEPT1)
8. Choline + Adenosine triphosphate => Adenosine diphosphate + Phosphorylcholine; catalysed by Choline kinase alpha (CHKA)
9. Cytidine triphosphate + Phosphorylcholine => CDP-Choline + Pyrophosphate; catalysed by Choline-phosphate cytidylyltransferase A (PCYT1A); EC 2.7.7.15
10. CDP-Choline + DG(13D5/9D3/0:0) => Cytidine monophosphate + PC(13D5/9D3) + Hydrogen Ion; catalysed by Choline/ethanolaminephosphotransferase 1 (CEPT1)

References
PMID 19915674, PMID 22791820, PMID 10893425, PMID 24387990, PMID 24387991, PMID 7918629, PMID 9083101, PMID 14702039

Pathway: Phosphatidylcholine Biosynthesis PC(13D5/9D3) (SMP0030262, PW031144)